Compound: Poly[(R)-3-hydroxybutanoate]n-x
KEGG compound C11551
Also called: Poly[(R)-3-hydroxybutanoate]n

Reactions:
Poly[(R)-3-hydroxybutanoate]n-x + H2O <=> Poly[(R)-3-hydroxybutanoate]n-x + Poly[(R)-3-hydroxybutanoate]x (R05797, EC 3.1.1.75)
